EC 3.4.11.19, D-stereospecific aminopeptidase (SABIO-RK enzyme)
Other names: D-aminopeptidase
Class: Hydrolases > Acting on peptide bonds (peptide hydrolases) > Aminopeptidases

Reactions measured:
- H2O + D-Alanyl-D-alanine <-> 2 D-Alanine
- H2O + D-Alaninamide <-> NH3 + D-Alanine
- H2O + Glycine amide <-> Glycine + NH3
- H2O + D-2-Aminobutyric acid amide <-> NH3 + D-2-Aminobutyrate
- H2O + D-Serine amide <-> NH3 + D-Serine
- H2O + D-Threonine amide <-> NH3 + D-Threonine
- H2O + D-Alanylglycine <-> Glycine + D-Alanine
- H2O + D-Alanylglycylglycine <-> D-Alanine + Glycylglycine
- H2O + D-Alanyl-D-alanyl-D-alanine <-> D-Alanine + D-Alanyl-D-alanine
- H2O + D-Alanyl-D-alanyl-D-alanyl-D-alanine <-> D-Alanine + D-Alanyl-D-alanyl-D-alanine
- H2O + D-Alanyl-L-alanine <-> L-Alanine + D-Alanine
- H2O + D-Alanyl-L-alanyl-L-alanine <-> D-Alanine + L-Alanyl-L-alanine
- H2O + D-Alanine benzylamide <-> D-Alanine + Benzylamine
- H2O + D-Alanine-p-nitroanilide <-> D-Alanine + 4-Nitroaniline
- H2O + D-Alanine n-butylamide <-> D-Alanine + Butylamine
- H2O + D-Alanine-3-aminopentane amide <-> D-Alanine + 1,3-Diaminopentane
- H2O + Glycine-p-nitroanilide <-> Glycine + 4-Nitroaniline